RGS10 (Homo sapiens): relations recorded in Comparative Toxicogenomics Database
This database curates links between chemicals and genes. Its gene-to-gene pairs are inferred by rule, often only because both genes are linked to the same chemical, so the cited papers may not show a direct effect.

RGS10 has its expression controlled by ESR2; NOG [PMID 27188386].
RGS10 is affected by (+)-catechin [PMID 24763279]; 17beta-estradiol [PMID 20106945, 20404318, 20823114, 21632981, 23019147]; 2,3,7,8-tetrachlorodibenzodioxine [PMID 15652763, 20106945, 21632981, 23238561, 26238291, 33387578]; 5-aza-2'-deoxycytidine [PMID 23300844]; FR900359 [PMID 37730182]; Lactic Acid [PMID 30851411]; all-trans-retinoic acid [PMID 23724009, 23830798]; benzo[a]pyrene [PMID 20106945, 21632981, 21871943, 22228805, 22316170, 26238291 and 1 more]; beta-naphthoflavone [PMID 19737606]; bisphenol A [PMID 31601247]; bucladesine [PMID 20823114]; carbamazepine [PMID 25979313]; cisplatin [PMID 21044322, 23300844, 27392435]; copper(II) sulfate [PMID 19549813]; cyclosporin A [PMID 20106945, 21632981, 25562108, 27989131]; diazinon [PMID 22964155]; diethylstilbestrol [PMID 19371625]; dorsomorphin [PMID 27188386]; fulvestrant [PMID 31601247]; genistein [PMID 19371625, 23019147]; ivermectin [PMID 32959892]; lead(0) [PMID 19921347]; leflunomide [PMID 28988120]; medroxyprogesterone acetate [PMID 20823114]; niclosamide [PMID 36318118].
RGS10 is affected by quercetin [PMID 21632981]; raloxifene hydrochloride [PMID 14699072]; sunitinib [PMID 31533062]; tamoxifen [PMID 14699072]; tris(2-butoxyethyl) phosphate [PMID 29024780]; valproic acid [PMID 21427059, 23179753, 24383497, 24935251, 25979313, 26272509 and 3 more]; vorinostat [PMID 27188386].